Acid ceramidase
Class: enzyme

Members:
- N-acylsphingosine amidohydrolase 1: ASAH1 (N-acylsphingosine amidohydrolase 1)